alanine biosynthesis III

Organism: Homo sapiens
Source: HumanCyc (Pathway Commons 12) PWY0-1021

Steps:

Step 1. an L-cysteine desulfurase + L-cysteine → an [L-cysteine desulfurase]-S-sulfanyl-L-cysteine + L-alanine
Inputs: an L-cysteine desulfurase (L-Cysteine-Desulfurases) + cys
Outputs: ala + an [L-cysteine desulfurase]-S-sulfanyl-L-cysteine (L-Cysteine-Desulfurases)
Location: cytosol
Catalyst: cysteine desulfurase, mitochondrial (NFS1) (EC 2.8.1.7)
PMID: 18650437

Members (2): L-Cysteine-Desulfurases, NFS1